Relations of Homo sapiens FRAT1 in Comparative Toxicogenomics Database, through Pathway Commons
Gene-to-gene relations here were derived automatically, often by joining two papers through a shared chemical. They need not mean that one gene acts on the other.

FRAT1 has its expression controlled by NOG [PMID 27188386].
FRAT1 is affected by 17beta-estradiol [PMID 20106945, 31614463]; 17beta-hydroxy-5alpha-androstan-3-one [PMID 16631469]; Arsenic Trioxide [PMID 29633893]; Copper [PMID 20971185]; Lactic Acid [PMID 30851411]; S-(1,2-dichlorovinyl)-L-cysteine [PMID 35811015]; Selenium [PMID 19244175]; Vitamin E [PMID 19244175]; afimoxifene [PMID 21233418]; aflatoxin B1 [PMID 27153756]; aldehyde [PMID 25014914]; atrazine [PMID 22378314]; benzo[a]pyrene [PMID 22228805, 27195522, 32234424]; butanal [PMID 26079696]; carbamazepine [PMID 25979313]; cisplatin [PMID 27392435]; cyclosporin A [PMID 20106945, 25562108, 27989131]; dorsomorphin [PMID 27188386]; estrogen [PMID 21233418]; ethyl methanesulfonate [PMID 23649840]; gold molecular entity [PMID 34973136]; hexachlorocyclohexane [PMID 24356939]; iron dichloride [PMID 35984750]; lipopolysaccharide [PMID 35811015]; ochratoxin A [PMID 24356939].
FRAT1 is affected by paracetamol [PMID 29067470]; pentanal [PMID 26079696]; phenylmercury acetate [PMID 26272509, 27188386]; propanal [PMID 26079696]; quercetin [PMID 21632981]; rotenone [PMID 29955902]; sirolimus [PMID 24356939]; sunitinib [PMID 31533062]; urethane [PMID 28818685]; valproic acid [PMID 21427059, 23179753, 29154799].